ucalpain and friends in cell spread
Signed pathway graph from BioCarta. Organism: Homo sapiens.
Genes (9): ACTA1, EZR, PXN, RAC1, RHO, RHOA, SPTAN1, SRC, TLN1

SPTAN1 is released or formed from Paxillin/FAK/Talin/SPTAN1/Integrin-alpha/Integrin-beta/ECM/SRC/Ezrin
SPTAN1 promotes (+) degradation (process)
Paxillin (cleaved) 0-0 is released or formed from Paxillin/FAK/Talin/SPTAN1/Integrin-alpha/Integrin-beta/ECM/SRC/Ezrin
Paxillin (cleaved) 0-0 promotes (+) degradation (process)
Talin (cleaved) 0-0 is released or formed from Paxillin/FAK/Talin/SPTAN1/Integrin-alpha/Integrin-beta/ECM/SRC/Ezrin
Talin (cleaved) 0-0 promotes (+) degradation (process)
FAK (cleaved) 0-0 is released or formed from Paxillin/FAK/Talin/SPTAN1/Integrin-alpha/Integrin-beta/ECM/SRC/Ezrin
FAK (cleaved) 0-0 promotes (+) degradation (process)
SRC (cleaved) 0-0 is released or formed from Paxillin/FAK/Talin/SPTAN1/Integrin-alpha/Integrin-beta/ECM/SRC/Ezrin
SRC (cleaved) 0-0 promotes (+) degradation (process)
Ezrin (cleaved) 0-0 is released or formed from Paxillin/FAK/Talin/SPTAN1/Integrin-alpha/Integrin-beta/ECM/SRC/Ezrin
Ezrin (cleaved) 0-0 promotes (+) degradation (process)
RHOA activates or gives rise to (+) RHO (cleaved) 0-0
Ca2+ activates or gives rise to (+) Calpain1; Ca2+
Calpain1 activates or gives rise to (+) RHO (cleaved) 0-0; RAC1
Integrin-alpha/Integrin-beta/ECM is a complex of Calpain1, Paxillin/FAK/Talin/SPTAN1/Integrin-alpha/Integrin-beta/ECM/SRC/Ezrin
RHO (cleaved) 0-0 promotes (+) degradation (process)
Paxillin/alpha-actinin/Talin/SPTAN1/Integrin-alpha/Integrin-beta/ECM/SRC/Ezrin is a complex of RAC1, RHOA, alpha-actinin, VIL2, ACTA1, SPTAN1, TLN1, PXN, Integrin-alpha/Integrin-beta/ECM